Reaction: S-Adenosyl-L-methionine + dTDP-4-oxo-2,6-dideoxy-L-glucose <-> S-Adenosyl-L-homocysteine + dTDP-4-oxo-3-methyl-2,6-dideoxy-L-glucose (SABIO-RK)